droloxifene
Rattus norvegicus, Comparative Toxicogenomics Database, MeSH C038345

Droloxifene results in increased expression of mRNA:
- Tgfb1 (PMID 15618244)
